# NsrR regulon

Organism: Shewanella amazonensis SB2B
Source: RegPrecise 3
Regulator type: Transcription factor
Regulation mode: repressor
Size: 4 genes in 3 operons
Method: comparative genomics reconstruction; positions are relative to the first gene's start codon

Regulated operons:
- nnrS. Site: ACATGCATATTTTAAGCACCT at -59 (score 5.4). Genes: nnrS (Sama_1288): NnrS protein involved in response to NO.
- dnrN. Site: ACATGCATACAGATTGCAGCT at -34 (score 4.6). Genes: dnrN (Sama_3236): Nitric oxide-dependent regulator DnrN or NorA.
- hcp-hcr. Sites: TGCTGCTTTTTAAATGCAGCA at -83 (score 4.5); ACATGCATAAATAAAGCATGA at -40 (score 5.5). Genes: hcp (Sama_0895): Hydroxylamine reductase (EC 1.7.-.-); hcr (Sama_0896): NADH oxidoreductase hcr (EC 1.-.-.-).

Biological process: Nitrosative stress response
Effector: Nitric oxide
Regulator family: Rrf2
Regulator locus tag: Sama_0056
Regulog: NsrR - Shewanellaceae
